Possible Homo sapiens genes, matched automatically to the figure's text: IFNG, IFNGR1, IFNGR2, JAK2

Caption: IDO1-mediated Tryptophan Depletion. Tryptophan is metabolized by the serotonin and kynurenine pathway. Iindole-2,3-dioxygenase 1 (IDO1) converts tryptophan into kynurenine. IFN-induced IDO1 gene expression decreases tryptophan availability for viral replication as well as reducing melatonin/serotonin synthesis and T cell proliferation. 1-methyl-d-tryptophan (I-MT) inhibits IDO1 and may have applications as a facilitator to enhance the immune response. Red arrows, downregulation; green arrows, upregulation. T bar, inhibition.
Paper: Interferons: Reprogramming the Metabolic Network against Viral Infection. Kavita Raniga, et al. Viruses. 2018 Jan;10(1):36. PMC5795449, F4
Pathway figure: IDO1-mediated Tryptophan Depletion
